Viruses inhibit the antiviral effects of PKR
The role of host eIF2α in viral infection. Yuanzhi Liu, et al. Virol J. 2020;17:112. PMC7376328, F3

Viruses inhibit the antiviral effects of PKR. Viral dsRNA activates PKR, and activated PKR inhibits viral protein synthesis by phosphorylating eIF2α (green arrow). However, viruses have evolved many escape mechanisms (red arrows), such as hiding dsRNA (HSV-1 [, ]), blocking PKR activation (PRRSV [], EMCV [], IAV [, ], and MERS-CoV []), competing for PKR phosphorylation substrates (myxoma virus []), degrading PKR by the lysosome or proteasome pathway (MAV-1 [] and FMDV []) and cleaving PKR via viral proteases (EV71 [])

Candidate Homo sapiens genes, from OCR of the figure and alias matching: EIF2AK2, EIF2A, PKIA, PKIB, PKIG
